# penicillin-binding protein 2D
KEGG ortholog K21464
Symbol: pbpG
EC: 2.4.99.28, 3.4.16.4

[Pathways]
- Peptidoglycan biosynthesis (map00550)
- Metabolic pathways (map01100)

[Functional classification]
- KEGG Orthology (KO) > Brite Hierarchies > Protein families: metabolism > Glycosyltransferases
- KEGG Orthology (KO) > Brite Hierarchies > Protein families: metabolism > Peptidoglycan biosynthesis and degradation proteins
- Enzymes > 2. Transferases > 2.4  Glycosyltransferases > 2.4.99  Transferring other glycosyl groups > 2.4.99.28  peptidoglycan glycosyltransferase
- Enzymes > 3. Hydrolases > 3.4  Acting on peptide bonds (peptidases) > 3.4.16  Serine-type carboxypeptidases > 3.4.16.4  serine-type D-Ala-D-Ala carboxypeptidase
- Glycosyltransferases > Polysaccharide > Bacterial polysaccharide (excluding LPS)
- Peptidoglycan biosynthesis and degradation proteins > Peptidoglycan biosynthesis and degradation > Glycosyltransferase/DD-Transpeptidase (Class A PBP)

[Genes in model organisms]
- Bacillus subtilis subsp. subtilis 168: pbpG

[Cross-references]
- COG: COG0744
- GO: 0008658 0008955 0009002
- CAZy: GT51

[References]
- McPherson DC et al. Two class A high-molecular-weight penicillin-binding proteins of Bacillus subtilis play redundant roles in sporulation. J Bacteriol 183:6046-53 (2001) PMID:11567005
